BirA regulon
Streptococcus dysgalactiae subsp. equisimilis GGS_124, RegPrecise 3

Biological process: Biotin biosynthesis
Effector: Biotin
Regulator family: BirA
Regulator locus tag: SDEG_1373
Regulog: BirA - Streptococcaceae
Regulator type: Transcription factor
Regulation mode: repressor
Size: 6 genes in 3 operons
Method: comparative genomics reconstruction; positions are relative to the first gene's start codon

Regulated operons:
- SAG0465-yhfS-yhfT. Site: AAAGTTAAC-(16)-GGTGACAAT at -32 (score 8). Genes: SAG0465 (SDEG_0560): putative thioesterase; yhfS (SDEG_0561): Putative acetyl-CoA acetyltransferase (EC 2.3.1.9); yhfT (SDEG_0562): Long-chain-fatty-acid--CoA ligase (EC 6.2.1.3).
- bioB. Site: AAAGTAAAC-(16)-GGTAACAAT at -50 (score 7.5). Genes: bioB (SDEG_0379): Biotin synthase (EC 2.8.1.6).
- yemC-bioY2. Site: ATAGTTACC-(16)-GTTGACAAA at -73 (score 8.7). Genes: yemC (SDEG_1997): Zinc finger protein; bioY2 (SDEG_1996): Substrate-specific component BioY of biotin ECF transporter.
